GMCL1: pathway-derived functional interactions
Reactome functional interaction network. Organism: Homo sapiens.

- GMCL1 is acted on by [expression control] CEBPB.